Possible Homo sapiens genes, matched automatically to the figure's text: HBB, APOA1, FGB, FGG

Caption: Network of the most strongly dysregulated proteins of the glomerular ECM in FSGS. The dysregulated genes from and their interaction were analyzed by Ingenuity Pathway Analysis (red: downregulated; green: upregulated; stronger color means stronger regulation).
Paper: ECM Characterization Reveals a Massive Activation of Acute Phase Response during FSGS. Eva Nora Bukosza, et al. Int J Mol Sci. 2020 Mar;21(6):2095. PMC7139641, F3
Pathway figure: Network of the most strongly dysregulated proteins of the glomerular ECM in FSGS
